Sulfa drugs strike more than once in the folate biosynthetic pathway
Folate status of gut microbiome affects Caenorhabditis elegans lifespan. Theresa PT Nguyen, et al. BMC Biol. 2012;10:66-66. PMC3409036, F2

Sulfa drugs strike more than once in the folate biosynthetic pathway. Dihydropteroate synthase catalyzes the condensation of dihydropterin pyrophosphate and pABA to form dihydropteroate. Glutamate chain length depends on the cellular role of the folate derivative, and the final tetrahydrofolate product may have from one to six Glu residues. As indicated by the red lines, sulfa drugs (such as sulfamethoxazole, SMX) block folate production at the dihydropteroate synthase step by competing with pABA, and by acting as a substrate itself. The resulting sulfa-DHP derivative is an additional folate biosynthesis inhibitor, competing against dihydrofolate (DHF) for reduction by dihydrofolate reductase. E. coli are capable of transporting and hydrolyzing pABA-glu (a folate breakdown product) to produce free pABA and glutamate for de novo folate synthesis [].

Text mining of the figure suggests these Homo sapiens genes: WDTC1
